# Cinncassiol B
KEGG compound C17648

[Properties]
* Formula: C20H32O8
* Exact mass: 400.2097
* Mol weight: 400.46

[Cross-references]
* PubChem: 163311805
